# gamma-glutamylanilide hydrolase
EC 3.5.1.123
Class: Hydrolases > Acting on carbon-nitrogen bonds, other than peptide bonds > In linear amides
Systematic name: N5-phenyl-L-glutamine amidohydrolase
Also called: atdA2 (gene name)

## Reaction
  N5-phenyl-L-glutamine + H2O = L-glutamate + aniline

## Reactions in KEGG
  N5-Phenyl-L-glutamine + H2O <=> L-Glutamate + Aniline (R11561)

## Substrates
  N5-phenyl-L-glutamine; H2O

## Products
  L-glutamate; aniline

## Comment
  The enzyme, characterized from the bacterium Acinetobacter sp. YAA, catalyses the opposite reaction from that catalysed by EC 6.3.1.18, gamma-glutamylanilide synthase, which is part of an aniline degradation pathway. Its purpose is likely to maintain a low concentration of N5-phenyl-L-glutamine, which is potentially toxic.

## Orthologs
  gamma-glutamylanilide hydrolase (atdA2, K21287)

## History
  EC 3.5.1.123 created 2016

## References
  Takeo M et al. Function of a glutamine synthetase-like protein in bacterial aniline oxidation via gamma-glutamylanilide. J Bacteriol 195:4406-14 (2013) PMID:23893114
